SynGO synapse annotation of Cntn1
Organism: Mus musculus
Type: Gene Ontology causal activity model
Rationale: Fig 2, 3, 4, 5 Molecular layer Golgi Cell dendrites and dendritic spines were labelled with anti-contactin-1 antibodies in immunoEM of 10-day old and adult mice. Note that other neuron types exhibit presynaptic labeling (annotation 945), but that at no synapse both pre- and post-synaptic labeling was detected. 12/10/2017 Pim - Based on the known lipid anchor of the protein, the "anchored component of ... membrane" term was chosen.. Experimental description: Mice 1, 5, and 10 d of age were killed by decapitation or intracardiac perfusion.

Annotated activities:
1. activity of Cntn1 [electron microscopy, immunodetection assay: PMID 1729438]
   occurs in: postsynaptic membrane (part of cerebellum) [PMID 1729438]

Gene products: Cntn1